Source: MetaCyc pathway diagram

Processes:
1. O2 + NADPH + glucobrassicin + H+ => NADP+ + H2O + 4-hydroxyglucobrassicin
   catalysed by: glucobrassicin monooxygenase
2. SAM + 4-hydroxyglucobrassicin => 4-methoxyglucobrassicin + H+ + SAH
3. H2O + 4-methoxyglucobrassicin => H+ + D-glucopyranose + 4-methoxy-3-indolylmethyl glucosinolate aglycone
   catalysed by: myrosinase [peroxisome]
4. 4-methoxy-3-indolylmethyl glucosinolate aglycone => 4-methoxy-3-indolylmethylisothiocyanate + sulfate
5. glutathione + 4-methoxy-3-indolylmethylisothiocyanate => (glutathion-S-yl)-4-methoxy-3-indolylmethylisothiocyanate
6. (glutathion-S-yl)-4-methoxy-3-indolylmethylisothiocyanate + 2 H2O => raphanusamate + glu + 4-methoxy-3-indolylmethylamine + gly
7. glucobrassicin + H2O => H+ + indol-3-yl-acetothiohydroxamate-O-sulfonate + D-glucopyranose
   catalysed by: myrosinase [peroxisome]
8. indol-3-yl-acetothiohydroxamate-O-sulfonate => sulfate + indolylmethylisothiocyanate
9. indolylmethylisothiocyanate + glutathione => indol-3-ylmethylisothiocyanate-glutathione
   catalysed by: AT1G27130
10. indol-3-ylmethylisothiocyanate-glutathione + H2O => indol-3-ylmethylisothiocyanate-[γ-Glu-Cys} + gly
   catalysed by: glutathione γ-glutamylcysteinyltransferase 1 (needs or is activated by Cd2+)
11. H2O + indol-3-ylmethylisothiocyanate-[γ-Glu-Cys} => glu + indol-3-ylmethylisothiocyanate-L-cysteine
12. indol-3-ylmethylisothiocyanate-L-cysteine => 3-(aminomethyl)indole + raphanusamate

Pathway name: indole glucosinolate activation (intact plant cell)

Identifier: PWYQT-4477
